YEL068C (SGD:S000000794)
Organism: Saccharomyces cerevisiae S288C
Type: Gene Ontology causal activity model

Annotated activities:
- YEL068C has no recorded biological process [no data found: GO_REF:0000015]
- YEL068C has no recorded molecular function [no data found: GO_REF:0000015]
Other statements:
- YEL068C (located in endoplasmic reticulum) [high throughput direct assay: PMID 26928762]